MNXR191843: alpha-D-Glucose aldose-ketose-isomerase

Reaction: alpha-D-glucose (MNXM1105027) = beta-D-fructose (MNXM1364098)
Mass and charge balanced.

The same reaction in each source database:
- BiGG DGAK: D-Fructose = Alpha D-glucose
- ModelSEED rxn34760 (alpha-D-Glucose aldose-ketose-isomerase; R_AGAKI): alpha-D-Glucose = beta-D-Fructose
